iLB1027_lipid: Inositol phosphate metabolism
Organism: Phaeodactylum tricornutum CCAP 1055/1
102 reactions and 14 genes.

1. 1D-myo-inositol-3-phosphate lyase (isomerizing), EC 5.5.1.4
   D-Glucose 6-phosphate => 1D-myo-Inositol 3-phosphate  (cytosol)
   Genes: PHATRDRAFT_45120

2. 1D-myo-Inositol 3-phosphate phosphohydrolase, EC 3.1.3.25
   H2O + 1D-myo-Inositol 3-phosphate => Myo-Inositol + Phosphate  (cytosol)
   Genes: PHATRDRAFT_18323

3. 1D-myo-Inositol 3-phosphate phosphohydrolase, EC 3.1.3.25
   H2O + 1D-myo-Inositol 3-phosphate => Myo-Inositol + Phosphate  (chloroplast)
   Genes: PHATRDRAFT_17226

4. 1D-myo-Inositol 3-phosphate phosphohydrolase, EC 3.1.3.25
   H2O + 1D-myo-Inositol 3-phosphate => Myo-Inositol + Phosphate  (mitochondria)
   Genes: PHATRDRAFT_29004

5. Phosphatidylinositol 3-phosphatase (20:5(5Z,8Z,11Z,14Z,17Z)/18:2(9Z,12Z))
   H2O + 1-Phosphatidyl-1D-myo-inositol 3-phosphate(20:5(5Z,8Z,11Z,14Z,17Z)/18:2(9Z,12Z)) => Phosphatidylinositol(20:5(5Z,8Z,11Z,14Z,17Z)/18:2(9Z,12Z)) + Phosphate  (cytosol)
   Genes: PHATRDRAFT_50076

6. Phosphatidylinositol 3-kinase (20:5(5Z,8Z,11Z,14Z,17Z)/18:2(9Z,12Z))
   ATP + Phosphatidylinositol(20:5(5Z,8Z,11Z,14Z,17Z)/18:2(9Z,12Z)) => ADP + H+ + 1-Phosphatidyl-1D-myo-inositol 3-phosphate(20:5(5Z,8Z,11Z,14Z,17Z)/18:2(9Z,12Z))  (cytosol)
   Genes: PHATRDRAFT_30282

7. Phosphatidylinositol 4-kinase (20:5(5Z,8Z,11Z,14Z,17Z)/18:2(9Z,12Z))
   ATP + Phosphatidylinositol(20:5(5Z,8Z,11Z,14Z,17Z)/18:2(9Z,12Z)) => ADP + H+ + 1-Phosphatidyl-1D-myo-inositol 4-phosphate(20:5(5Z,8Z,11Z,14Z,17Z)/18:2(9Z,12Z))  (cytosol)
   Genes: PHATRDRAFT_7164

8. Phosphatidylinositol-4-phosphate 5-kinase (20:5(5Z,8Z,11Z,14Z,17Z)/18:2(9Z,12Z))
   ATP + 1-Phosphatidyl-1D-myo-inositol 4-phosphate(20:5(5Z,8Z,11Z,14Z,17Z)/18:2(9Z,12Z)) => ADP + H+ + 1-Phosphatidyl-1D-myo-inositol 4,5-bisphosphate(20:5(5Z,8Z,11Z,14Z,17Z)/18:2(9Z,12Z))  (cytosol)
   Genes: PHATRDRAFT_49524 or PHATRDRAFT_47389

9. Phosphatidylinositol-4-phosphate 5-phosphatase (20:5(5Z,8Z,11Z,14Z,17Z)/18:2(9Z,12Z))
   H2O + 1-Phosphatidyl-1D-myo-inositol 4,5-bisphosphate(20:5(5Z,8Z,11Z,14Z,17Z)/18:2(9Z,12Z)) => 1-Phosphatidyl-1D-myo-inositol 4-phosphate(20:5(5Z,8Z,11Z,14Z,17Z)/18:2(9Z,12Z)) + Phosphate  (cytosol)
   Genes: PHATRDRAFT_573

10. Phosphatidylinositol specific phospholipase C (20:5(5Z,8Z,11Z,14Z,17Z)/18:2(9Z,12Z))
   H2O + 1-Phosphatidyl-1D-myo-inositol 4,5-bisphosphate(20:5(5Z,8Z,11Z,14Z,17Z)/18:2(9Z,12Z)) => 1,2-Diacyl-sn-glycerol(20:5(5Z,8Z,11Z,14Z,17Z)/18:2(9Z,12Z)) + H+ + 1D myo Inositol 1 4 5 trisphosphate  (cytosol)
   Genes: PHATRDRAFT_49771 or PHATRDRAFT_48445

11. Inositol-polyphosphate multikinase
   2 ATP + 1D myo Inositol 1 4 5 trisphosphate => 2 ADP + 2 H+ + 1D myo Inositol 1 3 4 5 6 pentakisphosphate  (cytosol)
   Genes: PHATRDRAFT_44782

12. Inositol-1,3,4,5,6-pentakisphosphate 2-kinase
   ATP + 1D myo Inositol 1 3 4 5 6 pentakisphosphate => ADP + H+ + Myo-Inositol hexakisphosphate  (cytosol)
   Genes: PHATRDRAFT_43084

13. Phosphatidylinositol 3-phosphatase (18:2(9Z,12Z)/20:5(5Z,8Z,11Z,14Z,17Z))
   H2O + 1-Phosphatidyl-1D-myo-inositol 3-phosphate(18:2(9Z,12Z)/20:5(5Z,8Z,11Z,14Z,17Z)) => Phosphatidylinositol(18:2(9Z,12Z)/20:5(5Z,8Z,11Z,14Z,17Z)) + Phosphate  (cytosol)
   Genes: PHATRDRAFT_50076

14. Phosphatidylinositol 3-kinase (18:2(9Z,12Z)/20:5(5Z,8Z,11Z,14Z,17Z))
   ATP + Phosphatidylinositol(18:2(9Z,12Z)/20:5(5Z,8Z,11Z,14Z,17Z)) => ADP + H+ + 1-Phosphatidyl-1D-myo-inositol 3-phosphate(18:2(9Z,12Z)/20:5(5Z,8Z,11Z,14Z,17Z))  (cytosol)
   Genes: PHATRDRAFT_30282

15. Phosphatidylinositol 4-kinase (18:2(9Z,12Z)/20:5(5Z,8Z,11Z,14Z,17Z))
   ATP + Phosphatidylinositol(18:2(9Z,12Z)/20:5(5Z,8Z,11Z,14Z,17Z)) => ADP + H+ + 1-Phosphatidyl-1D-myo-inositol 4-phosphate(18:2(9Z,12Z)/20:5(5Z,8Z,11Z,14Z,17Z))  (cytosol)
   Genes: PHATRDRAFT_7164

16. Phosphatidylinositol-4-phosphate 5-kinase (18:2(9Z,12Z)/20:5(5Z,8Z,11Z,14Z,17Z))
   ATP + 1-Phosphatidyl-1D-myo-inositol 4-phosphate(18:2(9Z,12Z)/20:5(5Z,8Z,11Z,14Z,17Z)) => ADP + H+ + 1-Phosphatidyl-1D-myo-inositol 4,5-bisphosphate(18:2(9Z,12Z)/20:5(5Z,8Z,11Z,14Z,17Z))  (cytosol)
   Genes: PHATRDRAFT_49524 or PHATRDRAFT_47389

17. Phosphatidylinositol-4-phosphate 5-phosphatase (18:2(9Z,12Z)/20:5(5Z,8Z,11Z,14Z,17Z))
   H2O + 1-Phosphatidyl-1D-myo-inositol 4,5-bisphosphate(18:2(9Z,12Z)/20:5(5Z,8Z,11Z,14Z,17Z)) => 1-Phosphatidyl-1D-myo-inositol 4-phosphate(18:2(9Z,12Z)/20:5(5Z,8Z,11Z,14Z,17Z)) + Phosphate  (cytosol)
   Genes: PHATRDRAFT_573

18. Phosphatidylinositol specific phospholipase C (18:2(9Z,12Z)/20:5(5Z,8Z,11Z,14Z,17Z))
   H2O + 1-Phosphatidyl-1D-myo-inositol 4,5-bisphosphate(18:2(9Z,12Z)/20:5(5Z,8Z,11Z,14Z,17Z)) => 1,2-Diacyl-sn-glycerol(18:2(9Z,12Z)/20:5(5Z,8Z,11Z,14Z,17Z)) + H+ + 1D myo Inositol 1 4 5 trisphosphate  (cytosol)
   Genes: PHATRDRAFT_49771 or PHATRDRAFT_48445

19. Phosphatidylinositol-4-phosphate 5-kinase (16:1(9Z)/16:1(9Z))
   ATP + 1-Phosphatidyl-1D-myo-inositol 4-phosphate(16:1(9Z)/16:1(9Z)) => ADP + H+ + 1-Phosphatidyl-1D-myo-inositol 4,5-bisphosphate(16:1(9Z)/16:1(9Z))  (cytosol)
   Genes: PHATRDRAFT_49524 or PHATRDRAFT_47389

20. Phosphatidylinositol-4-phosphate 5-phosphatase (16:1(9Z)/16:1(9Z))
   H2O + 1-Phosphatidyl-1D-myo-inositol 4,5-bisphosphate(16:1(9Z)/16:1(9Z)) => 1-Phosphatidyl-1D-myo-inositol 4-phosphate(16:1(9Z)/16:1(9Z)) + Phosphate  (cytosol)
   Genes: PHATRDRAFT_573

21. Phosphatidylinositol specific phospholipase C (16:1(9Z)/16:1(9Z))
   H2O + 1-Phosphatidyl-1D-myo-inositol 4,5-bisphosphate(16:1(9Z)/16:1(9Z)) => 1,2-Diacyl-sn-glycerol (dihexadec-9-enoyl, n-C16:1) + H+ + 1D myo Inositol 1 4 5 trisphosphate  (cytosol)
   Genes: PHATRDRAFT_49771 or PHATRDRAFT_48445

22. Phosphatidylinositol-4-phosphate 5-kinase (16:1(9Z)/20:5(5Z,8Z,11Z,14Z,17Z))
   ATP + 1-Phosphatidyl-1D-myo-inositol 4-phosphate(16:1(9Z)/20:5(5Z,8Z,11Z,14Z,17Z)) => ADP + H+ + 1-Phosphatidyl-1D-myo-inositol 4,5-bisphosphate(16:1(9Z)/20:5(5Z,8Z,11Z,14Z,17Z))  (cytosol)
   Genes: PHATRDRAFT_49524 or PHATRDRAFT_47389

23. Phosphatidylinositol-4-phosphate 5-phosphatase (16:1(9Z)/20:5(5Z,8Z,11Z,14Z,17Z))
   H2O + 1-Phosphatidyl-1D-myo-inositol 4,5-bisphosphate(16:1(9Z)/20:5(5Z,8Z,11Z,14Z,17Z)) => 1-Phosphatidyl-1D-myo-inositol 4-phosphate(16:1(9Z)/20:5(5Z,8Z,11Z,14Z,17Z)) + Phosphate  (cytosol)
   Genes: PHATRDRAFT_573

24. Phosphatidylinositol specific phospholipase C (16:1(9Z)/20:5(5Z,8Z,11Z,14Z,17Z))
   H2O + 1-Phosphatidyl-1D-myo-inositol 4,5-bisphosphate(16:1(9Z)/20:5(5Z,8Z,11Z,14Z,17Z)) => 1,2-Diacyl-sn-glycerol(16:1(9Z)/20:5(5Z,8Z,11Z,14Z,17Z)) + H+ + 1D myo Inositol 1 4 5 trisphosphate  (cytosol)
   Genes: PHATRDRAFT_49771 or PHATRDRAFT_48445

25. Phosphatidylinositol-4-phosphate 5-kinase (20:5(5Z,8Z,11Z,14Z,17Z)/16:0)
   ATP + 1-Phosphatidyl-1D-myo-inositol 4-phosphate(20:5(5Z,8Z,11Z,14Z,17Z)/16:0) => ADP + H+ + 1-Phosphatidyl-1D-myo-inositol 4,5-bisphosphate(20:5(5Z,8Z,11Z,14Z,17Z)/16:0)  (cytosol)
   Genes: PHATRDRAFT_49524 or PHATRDRAFT_47389

26. Phosphatidylinositol-4-phosphate 5-phosphatase (20:5(5Z,8Z,11Z,14Z,17Z)/16:0)
   H2O + 1-Phosphatidyl-1D-myo-inositol 4,5-bisphosphate(20:5(5Z,8Z,11Z,14Z,17Z)/16:0) => 1-Phosphatidyl-1D-myo-inositol 4-phosphate(20:5(5Z,8Z,11Z,14Z,17Z)/16:0) + Phosphate  (cytosol)
   Genes: PHATRDRAFT_573

27. Phosphatidylinositol specific phospholipase C (20:5(5Z,8Z,11Z,14Z,17Z)/16:0)
   H2O + 1-Phosphatidyl-1D-myo-inositol 4,5-bisphosphate(20:5(5Z,8Z,11Z,14Z,17Z)/16:0) => 1,2-Diacyl-sn-glycerol(20:5(5Z,8Z,11Z,14Z,17Z)/16:0) + H+ + 1D myo Inositol 1 4 5 trisphosphate  (cytosol)
   Genes: PHATRDRAFT_49771 or PHATRDRAFT_48445

28. Phosphatidylinositol-4-phosphate 5-kinase (20:5(5Z,8Z,11Z,14Z,17Z)/16:1(9Z))
   ATP + 1-Phosphatidyl-1D-myo-inositol 4-phosphate(20:5(5Z,8Z,11Z,14Z,17Z)/16:1(9Z)) => ADP + H+ + 1-Phosphatidyl-1D-myo-inositol 4,5-bisphosphate(20:5(5Z,8Z,11Z,14Z,17Z)/16:1(9Z))  (cytosol)
   Genes: PHATRDRAFT_49524 or PHATRDRAFT_47389

29. Phosphatidylinositol-4-phosphate 5-phosphatase (20:5(5Z,8Z,11Z,14Z,17Z)/16:1(9Z))
   H2O + 1-Phosphatidyl-1D-myo-inositol 4,5-bisphosphate(20:5(5Z,8Z,11Z,14Z,17Z)/16:1(9Z)) => 1-Phosphatidyl-1D-myo-inositol 4-phosphate(20:5(5Z,8Z,11Z,14Z,17Z)/16:1(9Z)) + Phosphate  (cytosol)
   Genes: PHATRDRAFT_573

30. Phosphatidylinositol specific phospholipase C (20:5(5Z,8Z,11Z,14Z,17Z)/16:1(9Z))
   H2O + 1-Phosphatidyl-1D-myo-inositol 4,5-bisphosphate(20:5(5Z,8Z,11Z,14Z,17Z)/16:1(9Z)) => 1,2-Diacyl-sn-glycerol(20:5(5Z,8Z,11Z,14Z,17Z)/16:1(9Z)) + H+ + 1D myo Inositol 1 4 5 trisphosphate  (cytosol)
   Genes: PHATRDRAFT_49771 or PHATRDRAFT_48445

31. Phosphatidylinositol-4-phosphate 5-kinase (20:5(5Z,8Z,11Z,14Z,17Z)/20:5(5Z,8Z,11Z,14Z,17Z))
   ATP + 1-Phosphatidyl-1D-myo-inositol 4-phosphate(20:5(5Z,8Z,11Z,14Z,17Z)/20:5(5Z,8Z,11Z,14Z,17Z)) => ADP + H+ + 1-Phosphatidyl-1D-myo-inositol 4,5-bisphosphate(20:5(5Z,8Z,11Z,14Z,17Z)/20:5(5Z,8Z,11Z,14Z,17Z))  (cytosol)
   Genes: PHATRDRAFT_49524 or PHATRDRAFT_47389

32. Phosphatidylinositol-4-phosphate 5-phosphatase (20:5(5Z,8Z,11Z,14Z,17Z)/20:5(5Z,8Z,11Z,14Z,17Z))
   H2O + 1-Phosphatidyl-1D-myo-inositol 4,5-bisphosphate(20:5(5Z,8Z,11Z,14Z,17Z)/20:5(5Z,8Z,11Z,14Z,17Z)) => 1-Phosphatidyl-1D-myo-inositol 4-phosphate(20:5(5Z,8Z,11Z,14Z,17Z)/20:5(5Z,8Z,11Z,14Z,17Z)) + Phosphate  (cytosol)
   Genes: PHATRDRAFT_573

33. Phosphatidylinositol specific phospholipase C (20:5(5Z,8Z,11Z,14Z,17Z)/20:5(5Z,8Z,11Z,14Z,17Z))
   H2O + 1-Phosphatidyl-1D-myo-inositol 4,5-bisphosphate(20:5(5Z,8Z,11Z,14Z,17Z)/20:5(5Z,8Z,11Z,14Z,17Z)) => 1,2-Diacyl-sn-glycerol(20:5(5Z,8Z,11Z,14Z,17Z)/20:5(5Z,8Z,11Z,14Z,17Z)) + H+ + 1D myo Inositol 1 4 5 trisphosphate  (cytosol)
   Genes: PHATRDRAFT_49771 or PHATRDRAFT_48445

34. Phosphatidylinositol-4-phosphate 5-kinase (16:0/18:2(9Z,12Z))
   ATP + 1-Phosphatidyl-1D-myo-inositol 4-phosphate(16:0/18:2(9Z,12Z)) => ADP + H+ + 1-Phosphatidyl-1D-myo-inositol 4,5-bisphosphate(16:0/18:2(9Z,12Z))  (cytosol)
   Genes: PHATRDRAFT_49524 or PHATRDRAFT_47389

35. Phosphatidylinositol-4-phosphate 5-phosphatase (16:0/18:2(9Z,12Z))
   H2O + 1-Phosphatidyl-1D-myo-inositol 4,5-bisphosphate(16:0/18:2(9Z,12Z)) => 1-Phosphatidyl-1D-myo-inositol 4-phosphate(16:0/18:2(9Z,12Z)) + Phosphate  (cytosol)
   Genes: PHATRDRAFT_573

36. Phosphatidylinositol specific phospholipase C (16:0/18:2(9Z,12Z))
   H2O + 1-Phosphatidyl-1D-myo-inositol 4,5-bisphosphate(16:0/18:2(9Z,12Z)) => 1,2-Diacyl-sn-glycerol(16:0/18:2(9Z,12Z)) + H+ + 1D myo Inositol 1 4 5 trisphosphate  (cytosol)
   Genes: PHATRDRAFT_49771 or PHATRDRAFT_48445

37. Phosphatidylinositol-4-phosphate 5-kinase (16:1(9Z)/18:2(9Z,12Z))
   ATP + 1-Phosphatidyl-1D-myo-inositol 4-phosphate(16:1(9Z)/18:2(9Z,12Z)) => ADP + H+ + 1-Phosphatidyl-1D-myo-inositol 4,5-bisphosphate(16:1(9Z)/18:2(9Z,12Z))  (cytosol)
   Genes: PHATRDRAFT_49524 or PHATRDRAFT_47389

38. Phosphatidylinositol-4-phosphate 5-phosphatase (16:1(9Z)/18:2(9Z,12Z))
   H2O + 1-Phosphatidyl-1D-myo-inositol 4,5-bisphosphate(16:1(9Z)/18:2(9Z,12Z)) => 1-Phosphatidyl-1D-myo-inositol 4-phosphate(16:1(9Z)/18:2(9Z,12Z)) + Phosphate  (cytosol)
   Genes: PHATRDRAFT_573

39. Phosphatidylinositol specific phospholipase C (16:1(9Z)/18:2(9Z,12Z))
   H2O + 1-Phosphatidyl-1D-myo-inositol 4,5-bisphosphate(16:1(9Z)/18:2(9Z,12Z)) => 1,2-Diacyl-sn-glycerol(16:1(9Z)/18:2(9Z,12Z)) + H+ + 1D myo Inositol 1 4 5 trisphosphate  (cytosol)
   Genes: PHATRDRAFT_49771 or PHATRDRAFT_48445

40. Phosphatidylinositol-4-phosphate 5-kinase (18:2(9Z,12Z)/16:0)
   ATP + 1-Phosphatidyl-1D-myo-inositol 4-phosphate(18:2(9Z,12Z)/16:0) => ADP + H+ + 1-Phosphatidyl-1D-myo-inositol 4,5-bisphosphate(18:2(9Z,12Z)/16:0)  (cytosol)
   Genes: PHATRDRAFT_49524 or PHATRDRAFT_47389

41. Phosphatidylinositol-4-phosphate 5-phosphatase (18:2(9Z,12Z)/16:0)
   H2O + 1-Phosphatidyl-1D-myo-inositol 4,5-bisphosphate(18:2(9Z,12Z)/16:0) => 1-Phosphatidyl-1D-myo-inositol 4-phosphate(18:2(9Z,12Z)/16:0) + Phosphate  (cytosol)
   Genes: PHATRDRAFT_573

42. Phosphatidylinositol specific phospholipase C (18:2(9Z,12Z)/16:0)
   H2O + 1-Phosphatidyl-1D-myo-inositol 4,5-bisphosphate(18:2(9Z,12Z)/16:0) => 1,2-Diacyl-sn-glycerol(18:2(9Z,12Z)/16:0) + H+ + 1D myo Inositol 1 4 5 trisphosphate  (cytosol)
   Genes: PHATRDRAFT_49771 or PHATRDRAFT_48445

43. Phosphatidylinositol-4-phosphate 5-kinase (18:2(9Z,12Z)/16:1(9Z))
   ATP + 1-Phosphatidyl-1D-myo-inositol 4-phosphate(18:2(9Z,12Z)/16:1(9Z)) => ADP + H+ + 1-Phosphatidyl-1D-myo-inositol 4,5-bisphosphate(18:2(9Z,12Z)/16:1(9Z))  (cytosol)
   Genes: PHATRDRAFT_49524 or PHATRDRAFT_47389

44. Phosphatidylinositol-4-phosphate 5-phosphatase (18:2(9Z,12Z)/16:1(9Z))
   H2O + 1-Phosphatidyl-1D-myo-inositol 4,5-bisphosphate(18:2(9Z,12Z)/16:1(9Z)) => 1-Phosphatidyl-1D-myo-inositol 4-phosphate(18:2(9Z,12Z)/16:1(9Z)) + Phosphate  (cytosol)
   Genes: PHATRDRAFT_573

45. Phosphatidylinositol specific phospholipase C (18:2(9Z,12Z)/16:1(9Z))
   H2O + 1-Phosphatidyl-1D-myo-inositol 4,5-bisphosphate(18:2(9Z,12Z)/16:1(9Z)) => 1,2-Diacyl-sn-glycerol(18:2(9Z,12Z)/16:1(9Z)) + H+ + 1D myo Inositol 1 4 5 trisphosphate  (cytosol)
   Genes: PHATRDRAFT_49771 or PHATRDRAFT_48445

46. Phosphatidylinositol-4-phosphate 5-kinase (18:2(9Z,12Z)/18:2(9Z,12Z))
   ATP + 1-Phosphatidyl-1D-myo-inositol 4-phosphate(18:2(9Z,12Z)/18:2(9Z,12Z)) => ADP + H+ + 1-Phosphatidyl-1D-myo-inositol 4,5-bisphosphate(18:2(9Z,12Z)/18:2(9Z,12Z))  (cytosol)
   Genes: PHATRDRAFT_49524 or PHATRDRAFT_47389

47. Phosphatidylinositol-4-phosphate 5-phosphatase (18:2(9Z,12Z)/18:2(9Z,12Z))
   H2O + 1-Phosphatidyl-1D-myo-inositol 4,5-bisphosphate(18:2(9Z,12Z)/18:2(9Z,12Z)) => 1-Phosphatidyl-1D-myo-inositol 4-phosphate(18:2(9Z,12Z)/18:2(9Z,12Z)) + Phosphate  (cytosol)
   Genes: PHATRDRAFT_573

48. Phosphatidylinositol specific phospholipase C (18:2(9Z,12Z)/18:2(9Z,12Z))
   H2O + 1-Phosphatidyl-1D-myo-inositol 4,5-bisphosphate(18:2(9Z,12Z)/18:2(9Z,12Z)) => 1,2-Diacyl-sn-glycerol (dioctadec-9-12-dienoyl, n-C18 2) + H+ + 1D myo Inositol 1 4 5 trisphosphate  (cytosol)
   Genes: PHATRDRAFT_49771 or PHATRDRAFT_48445

49. Phosphatidylinositol-4-phosphate 5-phosphatase (16:0/16:0)
   H2O + 1-Phosphatidyl-1D-myo-inositol 4,5-bisphosphate(16:0/16:0) => 1-Phosphatidyl-1D-myo-inositol 4-phosphate(16:0/16:0) + Phosphate  (cytosol)
   Genes: PHATRDRAFT_573

50. Phosphatidylinositol-4-phosphate 5-kinase (16:0/16:0)
   ATP + 1-Phosphatidyl-1D-myo-inositol 4-phosphate(16:0/16:0) => ADP + H+ + 1-Phosphatidyl-1D-myo-inositol 4,5-bisphosphate(16:0/16:0)  (cytosol)
   Genes: PHATRDRAFT_49524 or PHATRDRAFT_47389

51. Phosphatidylinositol specific phospholipase C (16:0/16:0)
   H2O + 1-Phosphatidyl-1D-myo-inositol 4,5-bisphosphate(16:0/16:0) => 1,2-Diacyl-sn-glycerol (dihexadecanoyl, n-C16:0) + H+ + 1D myo Inositol 1 4 5 trisphosphate  (cytosol)
   Genes: PHATRDRAFT_49771 or PHATRDRAFT_48445

52. Phosphatidylinositol-4-phosphate 5-phosphatase (16:0/16:1(9Z))
   H2O + 1-Phosphatidyl-1D-myo-inositol 4,5-bisphosphate(16:0/16:1(9Z)) => 1-Phosphatidyl-1D-myo-inositol 4-phosphate(16:0/16:1(9Z)) + Phosphate  (cytosol)
   Genes: PHATRDRAFT_573

53. Phosphatidylinositol-4-phosphate 5-kinase (16:0/16:1(9Z))
   ATP + 1-Phosphatidyl-1D-myo-inositol 4-phosphate(16:0/16:1(9Z)) => ADP + H+ + 1-Phosphatidyl-1D-myo-inositol 4,5-bisphosphate(16:0/16:1(9Z))  (cytosol)
   Genes: PHATRDRAFT_49524 or PHATRDRAFT_47389

54. Phosphatidylinositol specific phospholipase C (16:0/16:1(9Z))
   H2O + 1-Phosphatidyl-1D-myo-inositol 4,5-bisphosphate(16:0/16:1(9Z)) => 1,2-Diacyl-sn-glycerol(16:0/16:1(9Z)) + H+ + 1D myo Inositol 1 4 5 trisphosphate  (cytosol)
   Genes: PHATRDRAFT_49771 or PHATRDRAFT_48445

55. Phosphatidylinositol-4-phosphate 5-phosphatase (16:0/20:5(5Z,8Z,11Z,14Z,17Z))
   H2O + 1-Phosphatidyl-1D-myo-inositol 4,5-bisphosphate(16:0/20:5(5Z,8Z,11Z,14Z,17Z)) => 1-Phosphatidyl-1D-myo-inositol 4-phosphate(16:0/20:5(5Z,8Z,11Z,14Z,17Z)) + Phosphate  (cytosol)
   Genes: PHATRDRAFT_573

56. Phosphatidylinositol-4-phosphate 5-kinase (16:0/20:5(5Z,8Z,11Z,14Z,17Z))
   ATP + 1-Phosphatidyl-1D-myo-inositol 4-phosphate(16:0/20:5(5Z,8Z,11Z,14Z,17Z)) => ADP + H+ + 1-Phosphatidyl-1D-myo-inositol 4,5-bisphosphate(16:0/20:5(5Z,8Z,11Z,14Z,17Z))  (cytosol)
   Genes: PHATRDRAFT_49524 or PHATRDRAFT_47389

57. Phosphatidylinositol specific phospholipase C (16:0/20:5(5Z,8Z,11Z,14Z,17Z))
   H2O + 1-Phosphatidyl-1D-myo-inositol 4,5-bisphosphate(16:0/20:5(5Z,8Z,11Z,14Z,17Z)) => 1,2-Diacyl-sn-glycerol(16:0/20:5(5Z,8Z,11Z,14Z,17Z)) + H+ + 1D myo Inositol 1 4 5 trisphosphate  (cytosol)
   Genes: PHATRDRAFT_49771 or PHATRDRAFT_48445

58. Phosphatidylinositol-4-phosphate 5-phosphatase (16:1(9Z)/16:0)
   H2O + 1-Phosphatidyl-1D-myo-inositol 4,5-bisphosphate(16:1(9Z)/16:0) => 1-Phosphatidyl-1D-myo-inositol 4-phosphate(16:1(9Z)/16:0) + Phosphate  (cytosol)
   Genes: PHATRDRAFT_573

59. Phosphatidylinositol-4-phosphate 5-kinase (16:1(9Z)/16:0)
   ATP + 1-Phosphatidyl-1D-myo-inositol 4-phosphate(16:1(9Z)/16:0) => ADP + H+ + 1-Phosphatidyl-1D-myo-inositol 4,5-bisphosphate(16:1(9Z)/16:0)  (cytosol)
   Genes: PHATRDRAFT_49524 or PHATRDRAFT_47389

60. Phosphatidylinositol specific phospholipase C (16:1(9Z)/16:0)
   H2O + 1-Phosphatidyl-1D-myo-inositol 4,5-bisphosphate(16:1(9Z)/16:0) => 1,2-Diacyl-sn-glycerol(16:1(9Z)/16:0) + H+ + 1D myo Inositol 1 4 5 trisphosphate  (cytosol)
   Genes: PHATRDRAFT_49771 or PHATRDRAFT_48445

61. Phosphatidylinositol 3-kinase (16:0/16:0)
   ATP + Phosphatidylinositol(16:0/16:0) => ADP + H+ + 1-Phosphatidyl-1D-myo-inositol 3-phosphate(16:0/16:0)  (cytosol)
   Genes: PHATRDRAFT_30282

62. Phosphatidylinositol 3-phosphatase (16:0/16:0)
   H2O + 1-Phosphatidyl-1D-myo-inositol 3-phosphate(16:0/16:0) => Phosphatidylinositol(16:0/16:0) + Phosphate  (cytosol)
   Genes: PHATRDRAFT_50076

63. Phosphatidylinositol 4-kinase (16:0/16:0)
   ATP + Phosphatidylinositol(16:0/16:0) => ADP + H+ + 1-Phosphatidyl-1D-myo-inositol 4-phosphate(16:0/16:0)  (cytosol)
   Genes: PHATRDRAFT_7164

64. Phosphatidylinositol 3-kinase (16:0/16:1(9Z))
   ATP + Phosphatidylinositol(16:0/16:1(9Z)) => ADP + H+ + 1-Phosphatidyl-1D-myo-inositol 3-phosphate(16:0/16:1(9Z))  (cytosol)
   Genes: PHATRDRAFT_30282

65. Phosphatidylinositol 3-phosphatase (16:0/16:1(9Z))
   H2O + 1-Phosphatidyl-1D-myo-inositol 3-phosphate(16:0/16:1(9Z)) => Phosphatidylinositol(16:0/16:1(9Z)) + Phosphate  (cytosol)
   Genes: PHATRDRAFT_50076

66. Phosphatidylinositol 4-kinase (16:0/16:1(9Z))
   ATP + Phosphatidylinositol(16:0/16:1(9Z)) => ADP + H+ + 1-Phosphatidyl-1D-myo-inositol 4-phosphate(16:0/16:1(9Z))  (cytosol)
   Genes: PHATRDRAFT_7164

67. Phosphatidylinositol 3-kinase (16:0/20:5(5Z,8Z,11Z,14Z,17Z))
   ATP + Phosphatidylinositol(16:0/20:5(5Z,8Z,11Z,14Z,17Z)) => ADP + H+ + 1-Phosphatidyl-1D-myo-inositol 3-phosphate(16:0/20:5(5Z,8Z,11Z,14Z,17Z))  (cytosol)
   Genes: PHATRDRAFT_30282

68. Phosphatidylinositol 3-phosphatase (16:0/20:5(5Z,8Z,11Z,14Z,17Z))
   H2O + 1-Phosphatidyl-1D-myo-inositol 3-phosphate(16:0/20:5(5Z,8Z,11Z,14Z,17Z)) => Phosphatidylinositol(16:0/20:5(5Z,8Z,11Z,14Z,17Z)) + Phosphate  (cytosol)
   Genes: PHATRDRAFT_50076

69. Phosphatidylinositol 4-kinase (16:0/20:5(5Z,8Z,11Z,14Z,17Z))
   ATP + Phosphatidylinositol(16:0/20:5(5Z,8Z,11Z,14Z,17Z)) => ADP + H+ + 1-Phosphatidyl-1D-myo-inositol 4-phosphate(16:0/20:5(5Z,8Z,11Z,14Z,17Z))  (cytosol)
   Genes: PHATRDRAFT_7164

70. Phosphatidylinositol 3-kinase (16:1(9Z)/16:0)
   ATP + Phosphatidylinositol(16:1(9Z)/16:0) => ADP + H+ + 1-Phosphatidyl-1D-myo-inositol 3-phosphate(16:1(9Z)/16:0)  (cytosol)
   Genes: PHATRDRAFT_30282

71. Phosphatidylinositol 3-phosphatase (16:1(9Z)/16:0)
   H2O + 1-Phosphatidyl-1D-myo-inositol 3-phosphate(16:1(9Z)/16:0) => Phosphatidylinositol(16:1(9Z)/16:0) + Phosphate  (cytosol)
   Genes: PHATRDRAFT_50076

72. Phosphatidylinositol 4-kinase (16:1(9Z)/16:0)
   ATP + Phosphatidylinositol(16:1(9Z)/16:0) => ADP + H+ + 1-Phosphatidyl-1D-myo-inositol 4-phosphate(16:1(9Z)/16:0)  (cytosol)
   Genes: PHATRDRAFT_7164

73. Phosphatidylinositol 3-kinase (16:1(9Z)/16:1(9Z))
   ATP + Phosphatidylinositol(16:1(9Z)/16:1(9Z)) => ADP + H+ + 1-Phosphatidyl-1D-myo-inositol 3-phosphate(16:1(9Z)/16:1(9Z))  (cytosol)
   Genes: PHATRDRAFT_30282

74. Phosphatidylinositol 3-phosphatase (16:1(9Z)/16:1(9Z))
   H2O + 1-Phosphatidyl-1D-myo-inositol 3-phosphate(16:1(9Z)/16:1(9Z)) => Phosphatidylinositol(16:1(9Z)/16:1(9Z)) + Phosphate  (cytosol)
   Genes: PHATRDRAFT_50076

75. Phosphatidylinositol 4-kinase (16:1(9Z)/16:1(9Z))
   ATP + Phosphatidylinositol(16:1(9Z)/16:1(9Z)) => ADP + H+ + 1-Phosphatidyl-1D-myo-inositol 4-phosphate(16:1(9Z)/16:1(9Z))  (cytosol)
   Genes: PHATRDRAFT_7164

76. Phosphatidylinositol 3-kinase (16:1(9Z)/20:5(5Z,8Z,11Z,14Z,17Z))
   ATP + Phosphatidylinositol(16:1(9Z)/20:5(5Z,8Z,11Z,14Z,17Z)) => ADP + H+ + 1-Phosphatidyl-1D-myo-inositol 3-phosphate(16:1(9Z)/20:5(5Z,8Z,11Z,14Z,17Z))  (cytosol)
   Genes: PHATRDRAFT_30282

77. Phosphatidylinositol 3-phosphatase (16:1(9Z)/20:5(5Z,8Z,11Z,14Z,17Z))
   H2O + 1-Phosphatidyl-1D-myo-inositol 3-phosphate(16:1(9Z)/20:5(5Z,8Z,11Z,14Z,17Z)) => Phosphatidylinositol(16:1(9Z)/20:5(5Z,8Z,11Z,14Z,17Z)) + Phosphate  (cytosol)
   Genes: PHATRDRAFT_50076

78. Phosphatidylinositol 4-kinase (16:1(9Z)/20:5(5Z,8Z,11Z,14Z,17Z))
   ATP + Phosphatidylinositol(16:1(9Z)/20:5(5Z,8Z,11Z,14Z,17Z)) => ADP + H+ + 1-Phosphatidyl-1D-myo-inositol 4-phosphate(16:1(9Z)/20:5(5Z,8Z,11Z,14Z,17Z))  (cytosol)
   Genes: PHATRDRAFT_7164

79. Phosphatidylinositol 3-kinase (20:5(5Z,8Z,11Z,14Z,17Z)/16:0)
   ATP + Phosphatidylinositol(20:5(5Z,8Z,11Z,14Z,17Z)/16:0) => ADP + H+ + 1-Phosphatidyl-1D-myo-inositol 3-phosphate(20:5(5Z,8Z,11Z,14Z,17Z)/16:0)  (cytosol)
   Genes: PHATRDRAFT_30282

80. Phosphatidylinositol 3-phosphatase (20:5(5Z,8Z,11Z,14Z,17Z)/16:0)
   H2O + 1-Phosphatidyl-1D-myo-inositol 3-phosphate(20:5(5Z,8Z,11Z,14Z,17Z)/16:0) => Phosphatidylinositol(20:5(5Z,8Z,11Z,14Z,17Z)/16:0) + Phosphate  (cytosol)
   Genes: PHATRDRAFT_50076

81. Phosphatidylinositol 4-kinase (20:5(5Z,8Z,11Z,14Z,17Z)/16:0)
   ATP + Phosphatidylinositol(20:5(5Z,8Z,11Z,14Z,17Z)/16:0) => ADP + H+ + 1-Phosphatidyl-1D-myo-inositol 4-phosphate(20:5(5Z,8Z,11Z,14Z,17Z)/16:0)  (cytosol)
   Genes: PHATRDRAFT_7164

82. Phosphatidylinositol 3-kinase (20:5(5Z,8Z,11Z,14Z,17Z)/16:1(9Z))
   ATP + Phosphatidylinositol(20:5(5Z,8Z,11Z,14Z,17Z)/16:1(9Z)) => ADP + H+ + 1-Phosphatidyl-1D-myo-inositol 3-phosphate(20:5(5Z,8Z,11Z,14Z,17Z)/16:1(9Z))  (cytosol)
   Genes: PHATRDRAFT_30282

83. Phosphatidylinositol 3-phosphatase (20:5(5Z,8Z,11Z,14Z,17Z)/16:1(9Z))
   H2O + 1-Phosphatidyl-1D-myo-inositol 3-phosphate(20:5(5Z,8Z,11Z,14Z,17Z)/16:1(9Z)) => Phosphatidylinositol(20:5(5Z,8Z,11Z,14Z,17Z)/16:1(9Z)) + Phosphate  (cytosol)
   Genes: PHATRDRAFT_50076

84. Phosphatidylinositol 4-kinase (20:5(5Z,8Z,11Z,14Z,17Z)/16:1(9Z))
   ATP + Phosphatidylinositol(20:5(5Z,8Z,11Z,14Z,17Z)/16:1(9Z)) => ADP + H+ + 1-Phosphatidyl-1D-myo-inositol 4-phosphate(20:5(5Z,8Z,11Z,14Z,17Z)/16:1(9Z))  (cytosol)
   Genes: PHATRDRAFT_7164

85. Phosphatidylinositol 3-kinase (20:5(5Z,8Z,11Z,14Z,17Z)/20:5(5Z,8Z,11Z,14Z,17Z))
   ATP + Phosphatidylinositol(20:5(5Z,8Z,11Z,14Z,17Z)/20:5(5Z,8Z,11Z,14Z,17Z)) => ADP + H+ + 1-Phosphatidyl-1D-myo-inositol 3-phosphate(20:5(5Z,8Z,11Z,14Z,17Z)/20:5(5Z,8Z,11Z,14Z,17Z))  (cytosol)
   Genes: PHATRDRAFT_30282

86. Phosphatidylinositol 3-phosphatase (20:5(5Z,8Z,11Z,14Z,17Z)/20:5(5Z,8Z,11Z,14Z,17Z))
   H2O + 1-Phosphatidyl-1D-myo-inositol 3-phosphate(20:5(5Z,8Z,11Z,14Z,17Z)/20:5(5Z,8Z,11Z,14Z,17Z)) => Phosphatidylinositol(20:5(5Z,8Z,11Z,14Z,17Z)/20:5(5Z,8Z,11Z,14Z,17Z)) + Phosphate  (cytosol)
   Genes: PHATRDRAFT_50076

87. Phosphatidylinositol 4-kinase (20:5(5Z,8Z,11Z,14Z,17Z)/20:5(5Z,8Z,11Z,14Z,17Z))
   ATP + Phosphatidylinositol(20:5(5Z,8Z,11Z,14Z,17Z)/20:5(5Z,8Z,11Z,14Z,17Z)) => ADP + H+ + 1-Phosphatidyl-1D-myo-inositol 4-phosphate(20:5(5Z,8Z,11Z,14Z,17Z)/20:5(5Z,8Z,11Z,14Z,17Z))  (cytosol)
   Genes: PHATRDRAFT_7164

88. Phosphatidylinositol 3-kinase (16:0/18:2(9Z,12Z))
   ATP + Phosphatidylinositol(16:0/18:2(9Z,12Z)) => ADP + H+ + 1-Phosphatidyl-1D-myo-inositol 3-phosphate(16:0/18:2(9Z,12Z))  (cytosol)
   Genes: PHATRDRAFT_30282

89. Phosphatidylinositol 3-phosphatase (16:0/18:2(9Z,12Z))
   H2O + 1-Phosphatidyl-1D-myo-inositol 3-phosphate(16:0/18:2(9Z,12Z)) => Phosphatidylinositol(16:0/18:2(9Z,12Z)) + Phosphate  (cytosol)
   Genes: PHATRDRAFT_50076

90. Phosphatidylinositol 4-kinase (16:0/18:2(9Z,12Z))
   ATP + Phosphatidylinositol(16:0/18:2(9Z,12Z)) => ADP + H+ + 1-Phosphatidyl-1D-myo-inositol 4-phosphate(16:0/18:2(9Z,12Z))  (cytosol)
   Genes: PHATRDRAFT_7164

91. Phosphatidylinositol 3-kinase (16:1(9Z)/18:2(9Z,12Z))
   ATP + Phosphatidylinositol(16:1(9Z)/18:2(9Z,12Z)) => ADP + H+ + 1-Phosphatidyl-1D-myo-inositol 3-phosphate(16:1(9Z)/18:2(9Z,12Z))  (cytosol)
   Genes: PHATRDRAFT_30282

92. Phosphatidylinositol 3-phosphatase (16:1(9Z)/18:2(9Z,12Z))
   H2O + 1-Phosphatidyl-1D-myo-inositol 3-phosphate(16:1(9Z)/18:2(9Z,12Z)) => Phosphatidylinositol(16:1(9Z)/18:2(9Z,12Z)) + Phosphate  (cytosol)
   Genes: PHATRDRAFT_50076

93. Phosphatidylinositol 4-kinase (16:1(9Z)/18:2(9Z,12Z))
   ATP + Phosphatidylinositol(16:1(9Z)/18:2(9Z,12Z)) => ADP + H+ + 1-Phosphatidyl-1D-myo-inositol 4-phosphate(16:1(9Z)/18:2(9Z,12Z))  (cytosol)
   Genes: PHATRDRAFT_7164

94. Phosphatidylinositol 3-kinase (18:2(9Z,12Z)/16:0)
   ATP + Phosphatidylinositol(18:2(9Z,12Z)/16:0) => ADP + H+ + 1-Phosphatidyl-1D-myo-inositol 3-phosphate(18:2(9Z,12Z)/16:0)  (cytosol)
   Genes: PHATRDRAFT_30282

95. Phosphatidylinositol 3-phosphatase (18:2(9Z,12Z)/16:0)
   H2O + 1-Phosphatidyl-1D-myo-inositol 3-phosphate(18:2(9Z,12Z)/16:0) => Phosphatidylinositol(18:2(9Z,12Z)/16:0) + Phosphate  (cytosol)
   Genes: PHATRDRAFT_50076

96. Phosphatidylinositol 4-kinase (18:2(9Z,12Z)/16:0)
   ATP + Phosphatidylinositol(18:2(9Z,12Z)/16:0) => ADP + H+ + 1-Phosphatidyl-1D-myo-inositol 4-phosphate(18:2(9Z,12Z)/16:0)  (cytosol)
   Genes: PHATRDRAFT_7164

97. Phosphatidylinositol 3-kinase (18:2(9Z,12Z)/16:1(9Z))
   ATP + Phosphatidylinositol(18:2(9Z,12Z)/16:1(9Z)) => ADP + H+ + 1-Phosphatidyl-1D-myo-inositol 3-phosphate(18:2(9Z,12Z)/16:1(9Z))  (cytosol)
   Genes: PHATRDRAFT_30282

98. Phosphatidylinositol 3-phosphatase (18:2(9Z,12Z)/16:1(9Z))
   H2O + 1-Phosphatidyl-1D-myo-inositol 3-phosphate(18:2(9Z,12Z)/16:1(9Z)) => Phosphatidylinositol(18:2(9Z,12Z)/16:1(9Z)) + Phosphate  (cytosol)
   Genes: PHATRDRAFT_50076

99. Phosphatidylinositol 4-kinase (18:2(9Z,12Z)/16:1(9Z))
   ATP + Phosphatidylinositol(18:2(9Z,12Z)/16:1(9Z)) => ADP + H+ + 1-Phosphatidyl-1D-myo-inositol 4-phosphate(18:2(9Z,12Z)/16:1(9Z))  (cytosol)
   Genes: PHATRDRAFT_7164

100. Phosphatidylinositol 3-kinase (18:2(9Z,12Z)/18:2(9Z,12Z))
   ATP + Phosphatidylinositol(18:2(9Z,12Z)/18:2(9Z,12Z)) => ADP + H+ + 1-Phosphatidyl-1D-myo-inositol 3-phosphate(18:2(9Z,12Z)/18:2(9Z,12Z))  (cytosol)
   Genes: PHATRDRAFT_30282

101. Phosphatidylinositol 3-phosphatase (18:2(9Z,12Z)/18:2(9Z,12Z))
   H2O + 1-Phosphatidyl-1D-myo-inositol 3-phosphate(18:2(9Z,12Z)/18:2(9Z,12Z)) => Phosphatidylinositol(18:2(9Z,12Z)/18:2(9Z,12Z)) + Phosphate  (cytosol)
   Genes: PHATRDRAFT_50076

102. Phosphatidylinositol 4-kinase (18:2(9Z,12Z)/18:2(9Z,12Z))
   ATP + Phosphatidylinositol(18:2(9Z,12Z)/18:2(9Z,12Z)) => ADP + H+ + 1-Phosphatidyl-1D-myo-inositol 4-phosphate(18:2(9Z,12Z)/18:2(9Z,12Z))  (cytosol)
   Genes: PHATRDRAFT_7164